CFAP90 (Homo sapiens): relations recorded in Comparative Toxicogenomics Database

CFAP90 is affected by benzo[a]pyrene [PMID 27901495].